MNXR185823: reaction in the MetaNetX namespace

Reaction: Acetyl-ACP (MNXM727677) + a (5S,6S,7R,8R,10E,12R,13S)-5,6,7,13-tetrahydroxy-8,12-dimethyl-3-oxotetradec-10-enoyl-[acp] (MNXM743939) + H2O (WATER) = ACP (MNXM740696) + a (5S,6S,7R,8R,10E,12R,13S)-3-(carboxymethyl)-3,5,6,7,13-pentahydroxy-8,12-dimethyltetradec-10-enoyl-[acp] (MNXM743940)
Not balanced or not checked.
Compounds:
- Acetyl-ACP (MNXM727677; seedM:cpd11494)
- a (5S,6S,7R,8R,10E,12R,13S)-5,6,7,13-tetrahydroxy-8,12-dimethyl-3-oxotetradec-10-enoyl-[acp] (MNXM743939; metacycM:MupA-Product), C30H51N3O14PS*2, charge -1, SMILES [*]N[C@@H](COP(=O)([O-])OCC(C)(C)[C@@H](O)C(=O)NCCC(=O)NCCSC(=O)CC(=O)C[C@H](O)[C@H](O)[C@H](O)[C@H](C)C/C=C/[C@@H](C)[C@H](C)O)C([*])=O
- H2O (WATER; mnx:WATER), H2O, charge 0, SMILES [H]O[H]
- ACP (MNXM740696; seedM:cpd11493)
- a (5S,6S,7R,8R,10E,12R,13S)-3-(carboxymethyl)-3,5,6,7,13-pentahydroxy-8,12-dimethyltetradec-10-enoyl-[acp] (MNXM743940; metacycM:MupH-Product), C32H54N3O16PS*2, charge -2, SMILES [*]N[C@@H](COP(=O)([O-])OCC(C)(C)[C@@H](O)C(=O)NCCC(=O)NCCSC(=O)CC(O)(CC(=O)[O-])C[C@H](O)[C@H](O)[C@H](O)[C@H](C)C/C=C/[C@@H](C)[C@H](C)O)C([*])=O

The same reaction in each source database:
- ModelSEED rxn44607: H2O + Acetyl-ACP + MupA-Product = H+ + ACP + MupH-Product
